# Mur regulon

Organism: Brucella melitensis 16M
Source: RegPrecise 3
Regulator type: Transcription factor
Regulation mode: repressor
Size: 2 genes in 2 operons
Method: comparative genomics reconstruction; positions are relative to the first gene's start codon

Regulated operons:
Operon irr1
  Site: ATTGCAAACCATTTGCAAT at -200 (score 6)
  irr1 (BMEI1563): Iron-responsive regulator Irr paralog
Operon mntH
  Site: AATGCAAATAGTTTGCAAC at -44 (score 5.3)
  mntH (BMEI0569): Manganese transport protein MntH

Biological process: Manganese homeostasis
Effector: Iron ion, (Fe2+)
Regulator family: FUR
Regulator locus tag: BMEI0375
Regulog: Mur - Rhizobiales
